MIBiG BGC0002534: cahuitamycin A, cahuitamycin B, cahuitamycin C

Organism: Streptomyces gandocaensis (NCBI taxon 1649596)
Biosynthetic class: NRPS, Type I; PKS
Locus: KU363800.1
Annotation: completeness unknown, quality questionable, entry retired (Duplicate of BGC0001351).

Compounds
- cahuitamycin A: SMILES O=CN(O)CCC[C@@H](NC(=O)[C@H](CO)NC(=O)[C@@H]1COC(C2=CC=CC=C2O)=N1)C(=O)N1NCCC[C@@H]1C(=O)NCCC(=O)O; database ids npatlas:NPA030136
- cahuitamycin B: SMILES O=CN(O)CCC[C@@H](NC(=O)[C@H](CO)NC(=O)[C@H](CO)NC(=O)C1=CC=CC=C1O)C(=O)N1NCCC[C@@H]1C(=O)NCCC(=O)O; database ids npatlas:NPA030137
- cahuitamycin C: SMILES CC1=C(C2=N[C@H](C(=O)N[C@@H](CO)C(=O)N[C@H](CCCN(O)C=O)C(=O)N3NCCC[C@@H]3C(=O)NCCC(=O)O)CO2)C(O)=CC=C1; database ids npatlas:NPA030138

References: PMID 26880271

See also: BGC0001351